A compound

## Properties
* Formula: C10H18O3
* Exact mass: 186.1256
* Mol weight: 186.25

## Classification
* Lipids > PR  Prenol lipids > PR01 Isoprenoids > PR0102 C10 isoprenoids (monoterpenes) > PR010209 Menthane monoterpenoids
* Anatomical Therapeutic Chemical (ATC) classification > A ALIMENTARY TRACT AND METABOLISM > A05 BILE AND LIVER THERAPY > A05B LIVER THERAPY, LIPOTROPICS > A05BA Liver therapy > A05BA05 this compound

The compound described above: Epomediol
KEGG compound C17620
Also called: 2,6-Dihydroxycineol

## Comment
* ATC code: A05BA05

## Cross-references
* CAS: 56084-15-2
* PubChem: 96023964
* NIKKAJI: J33.901F
